Aurora Kinase A in Neuroblastoma (SBML model, repository KevinJChen/cellcollective)

Publication: PMID 26616283

Aurora Kinase A (AURKA) is often overexpressed in neuroblastoma (NB) with poor outcome. The causes of AURKA overexpression in NB are unknown. Here, we describe a gene regulatory network consisting of core regulators of AURKA protein expression and activation during mitosis to identify potential causes. This network was transformed to a dynamic Boolean model. Simulated activation of the serine/threonine protein kinase Greatwall (GWL, encoded by MASTL) that attenuates the pivotal AURKA inhibitor PP2A, predicted stabilization of AURKA. Consistent with this notion, gene set enrichment analysis showed enrichment of mitotic spindle assembly genes and MYCN target genes in NB with high GWL/MASTL expression. In line with the prediction of GWL/MASTL enhancing AURKA, elevated expression of GWL/MASTL was associated with NB risk factors and poor survival of patients. These results establish Boolean network modeling of oncogenic pathways in NB as a useful means for guided discovery in this enigmatic cancer.

Compartments: extracellular; cytosol

Species
- GSK3B: symbol S_4; in extracellular; fixed. Glycogen synthase kinase-3 beta Uniprot ID: P49841 Gene Name: GSK3B Gene ID: 2932
- AJUBA: symbol S_6; in extracellular; fixed. LIM domain-containing protein ajuba/ sprindle pole protein Uniprot ID: Q96IF1 Gene Name: AJUBA Gene ID: 84962
- MTCanAct: symbol S_19; in extracellular; fixed. The possible activation of PLK1 by microtubule (MT)
- STMNCanAct: symbol S_20; in extracellular; fixed. The concentration of STMN required to regulate PLK1. Protein: Stathmin UniProt ID: P16949 Gene: STMN1 Gene ID: 3925
- STMN: symbol S_1; in cytosol; initial 0; levels 0-1. Stathmin Uniprot ID: P16949 Gene Name: STMN1 Gene ID: 3925
- SpindleAssembly: symbol S_2; in cytosol; initial 0; levels 0-1. mitotic spindle assembly
- hCPEB: symbol S_3; in cytosol; initial 0; levels 0-1. Cytoplasmic polyadenylation element-binding protein 1 Uniprot ID: Q9BZB8 Gene Name: CPEB1 Gene ID: 64506
- Cytokinesis: symbol S_5; in cytosol; initial 0; levels 0-1. Last process required for cell cycle division The physical division into two daughter cells
- CDC25B: symbol S_7; in cytosol; initial 0; levels 0-1. M-phase inducer phosphatase 2 Uniprot ID: P30305 Gene Name: CDC25B Gene ID: 994
- PLK1: symbol S_8; in cytosol; initial 0; levels 0-1. Serine/threonine-protein kinase PLK1 / polo-like kinase Uniprot ID: P53350 Gene Name: PLK1 Gene ID: 5499
- BORA: symbol S_9; in cytosol; initial 0; levels 0-1. Protein aurora borealis/ spindle pole protein Uniprot ID: Q6PGQ7 Gene Name: BORA Gene ID: 79866
- WEE1: symbol S_10; in cytosol; initial 0; levels 0-1. Wee1-like protein kinase Uniprot ID: P30291 Gene Name: WEE1 Gene ID: 7465
- GWL_MASTL: symbol S_11; in cytosol; initial 0; levels 0-1. Serine/threonine-protein kinase greatwall Uniprot ID: Q96GX5 Gene Name: MASTL Gene ID: 84930
- PP1: symbol S_12; in cytosol; initial 0; levels 0-1. Serine/threonine-protein phosphatase PP1-alpha catalytic subunit Uniprot ID: P62136 Gene Name: PPP1CA Gene ID: 5499
- AURKAActive: symbol S_13; in cytosol; initial 0; levels 0-1. Aurora Kinase A Active Form Uniprot ID: O14965 Gene Name: AURKA Gene ID: 6790
- MT: symbol S_14; in cytosol; initial 0; levels 0-1. Microtubule
- PP2A: symbol S_15; in cytosol; initial 0; levels 0-1. Serine/threonine-protein phosphatase 2A catalytic subunit alpha isoform Uniprot ID: P67775 Gene Name: PPP2CA Gene ID: 5515
- CDK1CCNBComplex: symbol S_16; in cytosol; initial 0; levels 0-1. Uniprot ID: P14635 Protein: G2/mitotic-specific cyclin-B1 Gene Name: CCNB1 Gene Name: CDK1 CDK1 bound to CCNB Protein: Cyclin-dependent kinase 1 Uniprot ID: P06493 Gene ID: 983 Gene ID: 891
- NEDD9: symbol S_17; in cytosol; initial 0; levels 0-1. Enhancer of filamentation 1/ Spindle Protein Uniprot ID: Q14511 Gene Name: NEDD9 Gene ID: 4739
- AURKAPresent: symbol S_18; in cytosol; initial 0; levels 0-1. Gene Name: AURKA Aurora Kinase A presence Uniprot ID: O14965 Gene ID: 6790
- CentrosomeMat: symbol S_21; in cytosol; initial 0; levels 0-1. Centrosome maturation
- TPX2: symbol S_22; in cytosol; initial 0; levels 0-1. Targeting protein for Xklp2 / Spindle Protein Uniprot ID: Q9ULW0 Gene Name: TPX2
- ENSA: symbol S_23; in cytosol; initial 0; levels 0-1. Alpha-Endosulfine Uniprot ID: O43768 Gene Name: ENSA Gene ID: 2029

Logical rules
- STMN: level 1 if not (S_13 = 1); otherwise 0
   inputs: AURKAActive (inhibits)
   AURKAActive inhibit STMN.
- SpindleAssembly: level 1 if S_21 = 1 and not (S_5 = 1); otherwise 0
   inputs: CentrosomeMat (activates), Cytokinesis (inhibits)
   Cytokinesis inhibits SpindleAssembly and is dominant to CentrosomeMat. CentrosomeMat activates SpindleAssembly.
- hCPEB: level 1 if S_13 = 1; otherwise 0
   inputs: AURKAActive (activates)
   AURKAActive activates hCPEB.
- Cytokinesis: level 1 if S_2 = 1 and not (S_21 = 1); otherwise 0
   inputs: SpindleAssembly (activates), CentrosomeMat (inhibits)
   SpindleAssembly activates Cytokinesis. CentrosomeMat inhibits Cytokinesis and is dominant to SpindleAssembly.
- CDC25B: level 1 if S_8 = 1 and not (S_5 = 1) or S_13 = 1 and not (S_5 = 1); otherwise 0
   inputs: AURKAActive (activates), Cytokinesis (inhibits), PLK1 (activates)
   Cytokinesis inhibit CDC25B and is dominant to AURKAActive and PLK1. AURKAActive and PLK1 activate CDC25B.
- PLK1: level 1 if S_20 = 1 and not (S_1 = 1) or S_14 = 1 and S_19 = 1 or S_13 = 1; otherwise 0
   inputs: AURKAActive (activates), STMNCanAct (activates), STMN (inhibits), MTCanAct (activates), MT (activates)
   AURKAActive activates PLK1. MT activates PLK1 when MTCanAct is active. STMNCanAct activates PLK1 when STMN is inactive.
- BORA: level 1 if S_4 = 1 and not (S_8 = 1 and S_5 = 1); otherwise 0
   inputs: GSK3B (activates), Cytokinesis (activates), PLK1 (inhibits)
   GSK3B activates BORA. PLK1 inhibits BORA when cytokinesis is active and is dominant to GSK3B.
- WEE1: level 1 if not (S_8 = 1); otherwise 0
   inputs: PLK1 (inhibits)
   PLK1 inhibits WEE1.
- GWL_MASTL: level 1 if S_16 = 1 and not (S_15 = 1); otherwise 0
   inputs: PP2A (inhibits), CDK1CCNBComplex (activates)
   PP2A inhibits GWL_MASTL and is dominant to CDK1CCNBComplex. CDK1CCNBComplex activates GWL_MASTL.
- PP1: level 1 if not (S_16 = 1 or S_13 = 1 or S_5 = 1); otherwise 0
   inputs: CDK1CCNBComplex (inhibits), AURKAActive (inhibits), Cytokinesis (inhibits)
   AURKAActive, CDK1CCNBComplex, and Cytokinesis inhibit PP1.
- AURKAActive: level 1 if S_22 = 1 and S_18 = 1 and not (S_12 = 1 and S_13 = 1) or S_6 = 1 and (S_18 = 1 and S_9 = 1 or S_17 = 1 and S_18 = 1) and not (S_12 = 1 and S_13 = 1); otherwise 0
   inputs: AJUBA (activates), NEDD9 (activates), AURKAActive (activates), AURKAPresent (activates), TPX2 (activates), PP1 (inhibits), BORA (activates)
   AJUBA activates AURAActive when either BORA and AURKAPresent are active or when NEDD9 and AURKAPresent are active. TPX2 activates AURKAActive when AURKAPresent is active. PP1 inhibits AURKAActive when is AURKAActive is active and is dominant to AJUBA and PP1.
- MT: level 1 if not (S_1 = 1); otherwise 0
   inputs: STMN (inhibits)
   STMN inhibits MT.
- PP2A: level 1 if S_12 = 1 and not (S_23 = 1); otherwise 0
   inputs: ENSA (inhibits), PP1 (activates)
   ENSA inhibit PP2A and is dominant to PP1. PP1 activates PP2A.
- CDK1CCNBComplex: level 1 if S_3 = 1 and not (S_5 = 1) or S_7 = 1 and not (S_5 = 1) or not (S_5 = 1 or S_10 = 1 or S_3 = 1 or S_7 = 1); otherwise 0
   inputs: Cytokinesis (inhibits), WEE1 (inhibits), hCPEB (activates), CDC25B (activates)
   Cytokinesis inhibits CDK1CCNBComplex and is dominant to CDC25B and hCPEB. CDC25B and hCPEB activate CDK1CCNBComplex. CDK1CCNBComplex is active when all positive and negative regulators are inactive. WEE1 inhibits CDK1CCNBComplex but is not dominant to CDC25B and hCPEB.
- NEDD9: level 1 if S_13 = 1; otherwise 0
   inputs: AURKAActive (activates)
   AURKAActive activates NEDD9.
- AURKAPresent: level 1 if not (S_15 = 1); otherwise 0
   inputs: PP2A (inhibits)
   PP2A inhibits AURKAPresent.
- CentrosomeMat: level 1 if S_16 = 1 and not (S_2 = 1); otherwise 0
   inputs: CDK1CCNBComplex (activates), SpindleAssembly (inhibits)
   SpindleAssembly inhibits CentrosomeMat and is dominant to CDK1CCNBComplex. CDK1CCNBComplex activates CentrosomeMat.
- TPX2: level 1 if S_8 = 1; otherwise 0
   inputs: PLK1 (activates)
   PLK1 activates TPX2.
- ENSA: level 1 if S_11 = 1; otherwise 0
   inputs: GWL_MASTL (activates)
   GWL_MASTL activates ENSA.